eif2ak2 (ZFIN:ZDB-GENE-080422-1)
GO-CAM causal activity model. Organism: Danio rerio.

Annotated activities:
- eif2ak2 has protein kinase activity [direct assay: PMID 18312693]